Lipopolysaccharides (part 3 of 46)
Homo sapiens, Comparative Toxicogenomics Database, MeSH D008070

- [S-(1,2-dichlorovinyl)cysteine affects the susceptibility to Lipopolysaccharides] which results in increased expression of ANK1 mRNA (PMID 35811015)
- [S-(1,2-dichlorovinyl)cysteine affects the susceptibility to Lipopolysaccharides] which results in increased expression of ANK3 mRNA (PMID 35811015)
- [S-(1,2-dichlorovinyl)cysteine co-treated with Lipopolysaccharides] results in decreased expression of ANKH mRNA (PMID 35811015)
- [S-(1,2-dichlorovinyl)cysteine affects the susceptibility to Lipopolysaccharides] which results in increased expression of ANKLE2 mRNA (PMID 35811015)
- [Lipopolysaccharides co-treated with Resveratrol] results in decreased expression of ANKRD1 mRNA (PMID 26667767)
- S-(1,2-dichlorovinyl)cysteine inhibits the reaction [Lipopolysaccharides results in increased expression of ANKRD1 mRNA] (PMID 35811015)
- [S-(1,2-dichlorovinyl)cysteine affects the susceptibility to Lipopolysaccharides] which results in increased expression of ANKRD13D mRNA (PMID 35811015)
- [S-(1,2-dichlorovinyl)cysteine co-treated with Lipopolysaccharides] results in decreased expression of ANKRD13D mRNA (PMID 35811015)
- [S-(1,2-dichlorovinyl)cysteine affects the susceptibility to Lipopolysaccharides] which results in increased expression of ANKRD20A1 mRNA (PMID 35811015)
- [S-(1,2-dichlorovinyl)cysteine co-treated with Lipopolysaccharides] results in decreased expression of ANKRD20A1 mRNA (PMID 35811015)
- [S-(1,2-dichlorovinyl)cysteine affects the susceptibility to Lipopolysaccharides] which results in increased expression of ANKRD26P3 mRNA (PMID 35811015)
- [S-(1,2-dichlorovinyl)cysteine affects the susceptibility to Lipopolysaccharides] which results in increased expression of ANKRD31 mRNA (PMID 35811015)
- [S-(1,2-dichlorovinyl)cysteine affects the susceptibility to Lipopolysaccharides] which results in increased expression of ANKRD33B mRNA (PMID 35811015)
- [S-(1,2-dichlorovinyl)cysteine co-treated with Lipopolysaccharides] results in increased expression of ANKRD33B mRNA (PMID 35811015)
- [S-(1,2-dichlorovinyl)cysteine affects the susceptibility to Lipopolysaccharides] which results in increased expression of ANKRD34A mRNA (PMID 35811015)
- [S-(1,2-dichlorovinyl)cysteine affects the susceptibility to Lipopolysaccharides] which results in increased expression of ANKRD34B mRNA (PMID 35811015)
- [S-(1,2-dichlorovinyl)cysteine affects the susceptibility to Lipopolysaccharides] which results in increased expression of ANKRD35 mRNA (PMID 35811015)
- [S-(1,2-dichlorovinyl)cysteine co-treated with Lipopolysaccharides] results in decreased expression of ANKRD35 mRNA (PMID 35811015)
- [S-(1,2-dichlorovinyl)cysteine affects the susceptibility to Lipopolysaccharides] which results in increased expression of ANKRD37 mRNA (PMID 35811015)
- [S-(1,2-dichlorovinyl)cysteine co-treated with Lipopolysaccharides] results in increased expression of ANKRD37 mRNA (PMID 35811015)
- [S-(1,2-dichlorovinyl)cysteine affects the susceptibility to Lipopolysaccharides] which results in increased expression of ANKRD44 mRNA (PMID 35811015)
- [S-(1,2-dichlorovinyl)cysteine co-treated with Lipopolysaccharides] results in decreased expression of ANKRD44 mRNA (PMID 35811015)
- [S-(1,2-dichlorovinyl)cysteine affects the susceptibility to Lipopolysaccharides] which results in increased expression of ANKRD63 mRNA (PMID 35811015)
- [S-(1,2-dichlorovinyl)cysteine co-treated with Lipopolysaccharides] results in decreased expression of ANKRD63 mRNA (PMID 35811015)
- [S-(1,2-dichlorovinyl)cysteine affects the susceptibility to Lipopolysaccharides] which results in increased expression of ANKRD7 mRNA (PMID 35811015)
- [S-(1,2-dichlorovinyl)cysteine co-treated with Lipopolysaccharides] results in increased expression of ANO3 mRNA (PMID 35811015)
- [S-(1,2-dichlorovinyl)cysteine co-treated with Lipopolysaccharides] results in decreased expression of ANO8 mRNA (PMID 35811015)
- [NAT10 protein affects the susceptibility to Lipopolysaccharides] which affects the expression of ANP32B mRNA (PMID 35877022)
- [S-(1,2-dichlorovinyl)cysteine co-treated with Lipopolysaccharides] results in decreased expression of ANTXR1 mRNA (PMID 35811015)
- ANXA1 protein inhibits the reaction [Lipopolysaccharides results in increased abundance of Dinoprostone] (PMID 21777521)
- ANXA1 protein inhibits the reaction [Lipopolysaccharides results in increased expression of CCL2 mRNA] (PMID 21777521)
- ANXA1 protein inhibits the reaction [Lipopolysaccharides results in increased expression of CXCL2 mRNA] (PMID 21777521)
- ANXA1 protein inhibits the reaction [Lipopolysaccharides results in increased expression of IL1B mRNA] (PMID 21777521)
- ANXA1 protein inhibits the reaction [Lipopolysaccharides results in increased expression of IL6 mRNA] (PMID 21777521)
- ANXA1 protein inhibits the reaction [Lipopolysaccharides results in increased expression of TNF mRNA] (PMID 21777521)
- ANXA1 protein inhibits the reaction [Lipopolysaccharides results in increased secretion of IL1B protein] (PMID 21777521)
- ANXA1 protein inhibits the reaction [Lipopolysaccharides results in increased secretion of IL6 protein] (PMID 21777521)
- ANXA1 protein inhibits the reaction [Lipopolysaccharides results in increased secretion of TNF protein] (PMID 21777521)
- [S-(1,2-dichlorovinyl)cysteine affects the susceptibility to Lipopolysaccharides] which results in increased expression of ANXA3 mRNA (PMID 35811015)
- [Lipopolysaccharides co-treated with Resveratrol] results in decreased expression of ANXA4 mRNA (PMID 26667767)
- [S-(1,2-dichlorovinyl)cysteine affects the susceptibility to Lipopolysaccharides] which results in increased expression of ANXA8 mRNA (PMID 35811015)
- [S-(1,2-dichlorovinyl)cysteine co-treated with Lipopolysaccharides] results in decreased expression of ANXA8 mRNA (PMID 35811015)
- [S-(1,2-dichlorovinyl)cysteine affects the susceptibility to Lipopolysaccharides] which results in increased expression of ANXA8L1 mRNA (PMID 35811015)
- [S-(1,2-dichlorovinyl)cysteine affects the susceptibility to Lipopolysaccharides] which results in increased expression of ANXA9 mRNA (PMID 35811015)
- [NAT10 protein affects the susceptibility to Lipopolysaccharides] which affects the expression of AP3S1 mRNA (PMID 35877022)
- [S-(1,2-dichlorovinyl)cysteine co-treated with Lipopolysaccharides] results in decreased expression of APBB1 mRNA (PMID 35811015)
- [S-(1,2-dichlorovinyl)cysteine affects the susceptibility to Lipopolysaccharides] which results in increased expression of APBB1IP mRNA (PMID 35811015)
- [S-(1,2-dichlorovinyl)cysteine co-treated with Lipopolysaccharides] results in decreased expression of APBB1IP mRNA (PMID 35811015)
- [S-(1,2-dichlorovinyl)cysteine affects the susceptibility to Lipopolysaccharides] which results in increased expression of APCDD1 mRNA (PMID 35811015)
- APOA1 protein inhibits the reaction [Lipopolysaccharides results in increased activity of RELA protein] (PMID 20972769)
- APOA1 protein inhibits the reaction [Lipopolysaccharides results in increased expression of MYD88 mRNA] (PMID 20972769)
- [S-(1,2-dichlorovinyl)cysteine affects the susceptibility to Lipopolysaccharides] which results in increased expression of APOBEC3A mRNA (PMID 35811015)
- S-(1,2-dichlorovinyl)cysteine inhibits the reaction [Lipopolysaccharides results in increased expression of APOL6 mRNA] (PMID 35811015)
- Ditiocarb inhibits the reaction [[Lipopolysaccharides co-treated with IFNG protein] results in increased expression of APP mRNA] (PMID 28242320)
- Ditiocarb inhibits the reaction [[Lipopolysaccharides co-treated with IFNG protein] results in increased expression of APP protein] (PMID 28242320)
- [Lipopolysaccharides co-treated with IFNG protein] results in increased expression of APP mRNA (PMID 28242320)
- [Lipopolysaccharides co-treated with IFNG protein] results in increased expression of APP protein (PMID 28242320)
- [NAT10 protein affects the susceptibility to Lipopolysaccharides] which affects the expression of APP mRNA (PMID 35877022)
- pimagedine inhibits the reaction [[Lipopolysaccharides co-treated with IFNG protein] results in increased expression of APP mRNA] (PMID 28242320)
- pimagedine inhibits the reaction [[Lipopolysaccharides co-treated with IFNG protein] results in increased expression of APP protein] (PMID 28242320)
- 3,5-bis(2-fluorobenzylidene)piperidin-4-one inhibits the reaction [Lipopolysaccharides results in increased expression of AQP1 mRNA] (PMID 24028651)
- 3,5-bis(2-fluorobenzylidene)piperidin-4-one inhibits the reaction [Lipopolysaccharides results in increased expression of AQP1 protein] (PMID 24028651)
- [S-(1,2-dichlorovinyl)cysteine affects the susceptibility to Lipopolysaccharides] which results in increased expression of AQP1 mRNA (PMID 35811015)
- [S-(1,2-dichlorovinyl)cysteine affects the susceptibility to Lipopolysaccharides] which results in increased expression of AQP9 mRNA (PMID 35811015)
- [S-(1,2-dichlorovinyl)cysteine co-treated with Lipopolysaccharides] results in increased expression of AQP9 mRNA (PMID 35811015)
- coenzyme Q10 inhibits the reaction [Lipopolysaccharides results in increased expression of ARAP2 mRNA] (PMID 21370964)
- S-(1,2-dichlorovinyl)cysteine inhibits the reaction [Lipopolysaccharides results in increased expression of ARAP2 mRNA] (PMID 35811015)
- [S-(1,2-dichlorovinyl)cysteine co-treated with Lipopolysaccharides] results in decreased expression of ARAP3 mRNA (PMID 35811015)
- [Lipopolysaccharides co-treated with Resveratrol] results in decreased expression of AREG mRNA (PMID 26667767)
- Plant Extracts affects the reaction [Lipopolysaccharides affects the expression of AREG mRNA] (PMID 28070326)
- S-(1,2-dichlorovinyl)cysteine inhibits the reaction [Lipopolysaccharides results in decreased expression of ARHGAP11B mRNA] (PMID 35811015)
- [S-(1,2-dichlorovinyl)cysteine affects the susceptibility to Lipopolysaccharides] which results in increased expression of ARHGAP12 mRNA (PMID 35811015)
- [S-(1,2-dichlorovinyl)cysteine affects the susceptibility to Lipopolysaccharides] which results in increased expression of ARHGAP15-AS1 mRNA (PMID 35811015)
- [S-(1,2-dichlorovinyl)cysteine affects the susceptibility to Lipopolysaccharides] which results in increased expression of ARHGAP18 mRNA (PMID 35811015)
- [S-(1,2-dichlorovinyl)cysteine co-treated with Lipopolysaccharides] results in decreased expression of ARHGAP18 mRNA (PMID 35811015)
- [S-(1,2-dichlorovinyl)cysteine affects the susceptibility to Lipopolysaccharides] which results in increased expression of ARHGAP23 mRNA (PMID 35811015)
- [S-(1,2-dichlorovinyl)cysteine co-treated with Lipopolysaccharides] results in decreased expression of ARHGAP23 mRNA (PMID 35811015)
- [S-(1,2-dichlorovinyl)cysteine affects the susceptibility to Lipopolysaccharides] which results in increased expression of ARHGAP23P1 mRNA (PMID 35811015)
- [S-(1,2-dichlorovinyl)cysteine co-treated with Lipopolysaccharides] results in decreased expression of ARHGAP23P1 mRNA (PMID 35811015)
- [S-(1,2-dichlorovinyl)cysteine affects the susceptibility to Lipopolysaccharides] which results in increased expression of ARHGAP24 mRNA (PMID 35811015)
- [S-(1,2-dichlorovinyl)cysteine affects the susceptibility to Lipopolysaccharides] which results in increased expression of ARHGAP26-IT1 mRNA (PMID 35811015)
- [S-(1,2-dichlorovinyl)cysteine affects the susceptibility to Lipopolysaccharides] which results in increased expression of ARHGAP31 mRNA (PMID 35811015)
- [S-(1,2-dichlorovinyl)cysteine affects the susceptibility to Lipopolysaccharides] which results in increased expression of ARHGAP31-AS1 mRNA (PMID 35811015)
- [S-(1,2-dichlorovinyl)cysteine co-treated with Lipopolysaccharides] results in increased expression of ARHGAP31-AS1 mRNA (PMID 35811015)
- [S-(1,2-dichlorovinyl)cysteine affects the susceptibility to Lipopolysaccharides] which results in increased expression of ARHGAP5 mRNA (PMID 35811015)
- [S-(1,2-dichlorovinyl)cysteine co-treated with Lipopolysaccharides] results in decreased expression of ARHGAP6 mRNA (PMID 35811015)
- [S-(1,2-dichlorovinyl)cysteine affects the susceptibility to Lipopolysaccharides] which results in increased expression of ARHGEF10L mRNA (PMID 35811015)
- ARHGEF2 mutant form inhibits the reaction [Lipopolysaccharides results in increased expression of ICAM1 protein] (PMID 22226621)
- ARHGEF2 mutant form inhibits the reaction [Lipopolysaccharides results in increased phosphorylation of MAPK14 protein] (PMID 22226621)
- ARHGEF2 mutant form inhibits the reaction [Lipopolysaccharides results in increased phosphorylation of MAPK1 protein] (PMID 22226621)
- ARHGEF2 mutant form inhibits the reaction [Lipopolysaccharides results in increased phosphorylation of MAPK3 protein] (PMID 22226621)
- ARHGEF2 mutant form inhibits the reaction [Lipopolysaccharides results in increased phosphorylation of RELA protein] (PMID 22226621)
- Lipopolysaccharides promotes the reaction [TLR4 protein binds to ARHGEF2 protein] (PMID 22226621)
- TLR4 mutant form inhibits the reaction [Lipopolysaccharides results in increased expression of ARHGEF2 protein] (PMID 22226621)
- [S-(1,2-dichlorovinyl)cysteine affects the susceptibility to Lipopolysaccharides] which results in increased expression of ARHGEF26 mRNA (PMID 35811015)
- [S-(1,2-dichlorovinyl)cysteine affects the susceptibility to Lipopolysaccharides] which results in increased expression of ARHGEF26-AS1 mRNA (PMID 35811015)
- [S-(1,2-dichlorovinyl)cysteine co-treated with Lipopolysaccharides] results in increased expression of ARHGEF26-AS1 mRNA (PMID 35811015)
- [S-(1,2-dichlorovinyl)cysteine affects the susceptibility to Lipopolysaccharides] which results in increased expression of ARHGEF2-AS1 mRNA (PMID 35811015)
- [S-(1,2-dichlorovinyl)cysteine affects the susceptibility to Lipopolysaccharides] which results in increased expression of ARHGEF3 mRNA (PMID 35811015)
- [S-(1,2-dichlorovinyl)cysteine co-treated with Lipopolysaccharides] results in decreased expression of ARHGEF3 mRNA (PMID 35811015)
- [S-(1,2-dichlorovinyl)cysteine affects the susceptibility to Lipopolysaccharides] which results in increased expression of ARHGEF37 mRNA (PMID 35811015)
- [S-(1,2-dichlorovinyl)cysteine affects the susceptibility to Lipopolysaccharides] which results in increased expression of ARID3C mRNA (PMID 35811015)
- [S-(1,2-dichlorovinyl)cysteine co-treated with Lipopolysaccharides] results in increased expression of ARID3C mRNA (PMID 35811015)
- [S-(1,2-dichlorovinyl)cysteine co-treated with Lipopolysaccharides] results in decreased expression of ARK2C mRNA (PMID 35811015)
- [S-(1,2-dichlorovinyl)cysteine affects the susceptibility to Lipopolysaccharides] which results in increased expression of ARL11 mRNA (PMID 35811015)
- [S-(1,2-dichlorovinyl)cysteine affects the susceptibility to Lipopolysaccharides] which results in increased expression of ARL14 mRNA (PMID 35811015)
- [S-(1,2-dichlorovinyl)cysteine co-treated with Lipopolysaccharides] results in increased expression of ARL14 mRNA (PMID 35811015)
- [NAT10 protein affects the susceptibility to Lipopolysaccharides] which affects the expression of ARL4C mRNA (PMID 35877022)
- [S-(1,2-dichlorovinyl)cysteine affects the susceptibility to Lipopolysaccharides] which results in increased expression of ARL4C mRNA (PMID 35811015)
- [S-(1,2-dichlorovinyl)cysteine co-treated with Lipopolysaccharides] results in decreased expression of ARL4C mRNA (PMID 35811015)
- [S-(1,2-dichlorovinyl)cysteine affects the susceptibility to Lipopolysaccharides] which results in increased expression of ARL5B mRNA (PMID 35811015)
- S-(1,2-dichlorovinyl)cysteine inhibits the reaction [Lipopolysaccharides results in decreased expression of ARMC2-AS1 mRNA] (PMID 35811015)
- [S-(1,2-dichlorovinyl)cysteine co-treated with Lipopolysaccharides] results in increased expression of ARMH4 mRNA (PMID 35811015)
- [S-(1,2-dichlorovinyl)cysteine co-treated with Lipopolysaccharides] results in decreased expression of ARNT2 mRNA (PMID 35811015)
- [S-(1,2-dichlorovinyl)cysteine affects the susceptibility to Lipopolysaccharides] which results in increased expression of ARPIN mRNA (PMID 35811015)
- [S-(1,2-dichlorovinyl)cysteine co-treated with Lipopolysaccharides] results in increased expression of ARRDC4 mRNA (PMID 35811015)
- [S-(1,2-dichlorovinyl)cysteine affects the susceptibility to Lipopolysaccharides] which results in increased expression of ARRDC5 mRNA (PMID 35811015)
- S-(1,2-dichlorovinyl)cysteine inhibits the reaction [Lipopolysaccharides results in increased expression of ARSJ mRNA] (PMID 35811015)
- [S-(1,2-dichlorovinyl)cysteine affects the susceptibility to Lipopolysaccharides] which results in increased expression of ASF1A mRNA (PMID 35811015)
- [S-(1,2-dichlorovinyl)cysteine co-treated with Lipopolysaccharides] results in increased expression of ASH1L-AS1 mRNA (PMID 35811015)
- [S-(1,2-dichlorovinyl)cysteine affects the susceptibility to Lipopolysaccharides] which results in increased expression of ASIC5 mRNA (PMID 35811015)
- [S-(1,2-dichlorovinyl)cysteine affects the susceptibility to Lipopolysaccharides] which results in increased expression of ASPRV1 mRNA (PMID 35811015)
- [S-(1,2-dichlorovinyl)cysteine affects the susceptibility to Lipopolysaccharides] which results in increased expression of ASTL mRNA (PMID 35811015)
- [S-(1,2-dichlorovinyl)cysteine affects the susceptibility to Lipopolysaccharides] which results in increased expression of ATCAY mRNA (PMID 35811015)
- [S-(1,2-dichlorovinyl)cysteine affects the susceptibility to Lipopolysaccharides] which results in increased expression of ATE1OSP mRNA (PMID 35811015)
- ATF3 protein promotes the reaction [Berberine inhibits the reaction [Lipopolysaccharides results in decreased expression of and results in increased phosphorylation of NFKBIA protein]] (PMID 40010574)
- ATF3 protein promotes the reaction [Berberine inhibits the reaction [Lipopolysaccharides results in decreased expression of HMOX1 mRNA]] (PMID 40010574)
- ATF3 protein promotes the reaction [Berberine inhibits the reaction [Lipopolysaccharides results in decreased expression of HMOX1 protein]] (PMID 40010574)
- ATF3 protein promotes the reaction [Berberine inhibits the reaction [Lipopolysaccharides results in increased expression of IL1B mRNA]] (PMID 40010574)
- ATF3 protein promotes the reaction [Berberine inhibits the reaction [Lipopolysaccharides results in increased expression of IL1B protein]] (PMID 40010574)
- ATF3 protein promotes the reaction [Berberine inhibits the reaction [Lipopolysaccharides results in increased expression of IL6 mRNA]] (PMID 40010574)
- ATF3 protein promotes the reaction [Berberine inhibits the reaction [Lipopolysaccharides results in increased expression of IL6 protein]] (PMID 40010574)
- ATF3 protein promotes the reaction [Berberine inhibits the reaction [Lipopolysaccharides results in increased expression of MMP1 mRNA]] (PMID 40010574)
- ATF3 protein promotes the reaction [Berberine inhibits the reaction [Lipopolysaccharides results in increased expression of MMP1 protein]] (PMID 40010574)
- ATF3 protein promotes the reaction [Berberine inhibits the reaction [Lipopolysaccharides results in increased expression of MMP3 mRNA]] (PMID 40010574)
- ATF3 protein promotes the reaction [Berberine inhibits the reaction [Lipopolysaccharides results in increased expression of MMP3 protein]] (PMID 40010574)
- ATF3 protein promotes the reaction [Berberine inhibits the reaction [Lipopolysaccharides results in increased expression of NOS2 mRNA]] (PMID 40010574)
- ATF3 protein promotes the reaction [Berberine inhibits the reaction [Lipopolysaccharides results in increased expression of NOS2 protein]] (PMID 40010574)
- ATF3 protein promotes the reaction [Berberine inhibits the reaction [Lipopolysaccharides results in increased expression of PTGS2 mRNA]] (PMID 40010574)
- ATF3 protein promotes the reaction [Berberine inhibits the reaction [Lipopolysaccharides results in increased expression of PTGS2 protein]] (PMID 40010574)
- ATF3 protein promotes the reaction [Berberine inhibits the reaction [Lipopolysaccharides results in increased expression of TNF mRNA]] (PMID 40010574)
- ATF3 protein promotes the reaction [Berberine inhibits the reaction [Lipopolysaccharides results in increased expression of TNF protein]] (PMID 40010574)
- ATF3 protein promotes the reaction [Berberine inhibits the reaction [Lipopolysaccharides results in increased phosphorylation of MAPK11 protein]] (PMID 40010574)
- ATF3 protein promotes the reaction [Berberine inhibits the reaction [Lipopolysaccharides results in increased phosphorylation of MAPK12 protein]] (PMID 40010574)
- ATF3 protein promotes the reaction [Berberine inhibits the reaction [Lipopolysaccharides results in increased phosphorylation of MAPK13 protein]] (PMID 40010574)
- ATF3 protein promotes the reaction [Berberine inhibits the reaction [Lipopolysaccharides results in increased phosphorylation of MAPK14 protein]] (PMID 40010574)
- ATF3 protein promotes the reaction [Berberine inhibits the reaction [Lipopolysaccharides results in increased phosphorylation of MAPK1 protein]] (PMID 40010574)
- ATF3 protein promotes the reaction [Berberine inhibits the reaction [Lipopolysaccharides results in increased phosphorylation of MAPK3 protein]] (PMID 40010574)
- ATF3 protein promotes the reaction [Berberine inhibits the reaction [Lipopolysaccharides results in increased phosphorylation of MAPK8 protein]] (PMID 40010574)
- ATF3 protein promotes the reaction [Berberine promotes the reaction [Lipopolysaccharides results in increased expression of GPX1 mRNA]] (PMID 40010574)
- ATF3 protein promotes the reaction [Berberine promotes the reaction [Lipopolysaccharides results in increased expression of GPX1 protein]] (PMID 40010574)
- ATF3 protein promotes the reaction [Berberine promotes the reaction [Lipopolysaccharides results in increased expression of NFE2L2 mRNA]] (PMID 40010574)
- ATF3 protein promotes the reaction [Berberine promotes the reaction [Lipopolysaccharides results in increased expression of NFE2L2 protein]] (PMID 40010574)
- ATF3 protein promotes the reaction [Berberine promotes the reaction [Lipopolysaccharides results in increased expression of SOD2 mRNA]] (PMID 40010574)
- ATF3 protein promotes the reaction [Berberine promotes the reaction [Lipopolysaccharides results in increased expression of SOD2 protein]] (PMID 40010574)
- Berberine promotes the reaction [Lipopolysaccharides results in increased expression of ATF3 mRNA] (PMID 40010574)
- Berberine promotes the reaction [Lipopolysaccharides results in increased expression of ATF3 protein] (PMID 40010574)
- dorsomorphin inhibits the reaction [Berberine promotes the reaction [Lipopolysaccharides results in increased expression of ATF3 mRNA]] (PMID 40010574)
- dorsomorphin inhibits the reaction [Berberine promotes the reaction [Lipopolysaccharides results in increased expression of ATF3 protein]] (PMID 40010574)
- PRKAA1 protein promotes the reaction [Berberine promotes the reaction [Lipopolysaccharides results in increased expression of ATF3 mRNA]] (PMID 40010574)
- PRKAA1 protein promotes the reaction [Berberine promotes the reaction [Lipopolysaccharides results in increased expression of ATF3 protein]] (PMID 40010574)
- PRKAA2 protein promotes the reaction [Berberine promotes the reaction [Lipopolysaccharides results in increased expression of ATF3 mRNA]] (PMID 40010574)
- PRKAA2 protein promotes the reaction [Berberine promotes the reaction [Lipopolysaccharides results in increased expression of ATF3 protein]] (PMID 40010574)
- [S-(1,2-dichlorovinyl)cysteine co-treated with Lipopolysaccharides] results in increased expression of ATF3 mRNA (PMID 35811015)
- [NAT10 protein affects the susceptibility to Lipopolysaccharides] which affects the expression of ATF4 mRNA (PMID 35877022)
- 4-phenylbutyric acid inhibits the reaction [Lipopolysaccharides results in increased expression of ATF6 protein] (PMID 28245985)
- ginsenoside Rg1 inhibits the reaction [Lipopolysaccharides results in increased expression of ATF6 protein] (PMID 30918470)
- [S-(1,2-dichlorovinyl)cysteine affects the susceptibility to Lipopolysaccharides] which results in increased expression of ATG4C mRNA (PMID 35811015)
- [S-(1,2-dichlorovinyl)cysteine affects the susceptibility to Lipopolysaccharides] which results in increased expression of ATG9B mRNA (PMID 35811015)
- [NAT10 protein affects the susceptibility to Lipopolysaccharides] which affects the expression of ATN1 mRNA (PMID 35877022)
- [S-(1,2-dichlorovinyl)cysteine co-treated with Lipopolysaccharides] results in decreased expression of ATOH8 mRNA (PMID 35811015)
- [S-(1,2-dichlorovinyl)cysteine affects the susceptibility to Lipopolysaccharides] which results in increased expression of ATP10A mRNA (PMID 35811015)
- [S-(1,2-dichlorovinyl)cysteine co-treated with Lipopolysaccharides] results in decreased expression of ATP10A mRNA (PMID 35811015)
- [S-(1,2-dichlorovinyl)cysteine affects the susceptibility to Lipopolysaccharides] which results in increased expression of ATP10B mRNA (PMID 35811015)
- [S-(1,2-dichlorovinyl)cysteine co-treated with Lipopolysaccharides] results in increased expression of ATP10B mRNA (PMID 35811015)
- [S-(1,2-dichlorovinyl)cysteine affects the susceptibility to Lipopolysaccharides] which results in increased expression of ATP1B2 mRNA (PMID 35811015)
- [S-(1,2-dichlorovinyl)cysteine co-treated with Lipopolysaccharides] results in increased expression of ATP1B2 mRNA (PMID 35811015)
- [S-(1,2-dichlorovinyl)cysteine affects the susceptibility to Lipopolysaccharides] which results in increased expression of ATP2B1 mRNA (PMID 35811015)
- [S-(1,2-dichlorovinyl)cysteine co-treated with Lipopolysaccharides] results in increased expression of ATP2B1 mRNA (PMID 35811015)
- [S-(1,2-dichlorovinyl)cysteine affects the susceptibility to Lipopolysaccharides] which results in increased expression of ATP2B1-AS1 mRNA (PMID 35811015)
- [S-(1,2-dichlorovinyl)cysteine co-treated with Lipopolysaccharides] results in increased expression of ATP2B1-AS1 mRNA (PMID 35811015)
- [S-(1,2-dichlorovinyl)cysteine co-treated with Lipopolysaccharides] results in decreased expression of ATP2B4 mRNA (PMID 35811015)
- [Acetaminophen co-treated with Lipopolysaccharides] results in decreased expression of ATP5F1B mRNA (PMID 31059760)
- [Acetaminophen co-treated with Lipopolysaccharides] results in decreased expression of ATP5F1C mRNA (PMID 31059760)
- [Acetaminophen co-treated with Lipopolysaccharides] results in decreased expression of ATP5F1D mRNA (PMID 31059760)
- [Acetaminophen co-treated with Lipopolysaccharides] results in decreased expression of ATP5F1E mRNA (PMID 31059760)
- [Acetaminophen co-treated with Lipopolysaccharides] results in decreased expression of ATP5IF1 mRNA (PMID 31059760)
- [Acetaminophen co-treated with Lipopolysaccharides] results in decreased expression of ATP5MC1 mRNA (PMID 31059760)
- [Acetaminophen co-treated with Lipopolysaccharides] results in decreased expression of ATP5MC2 mRNA (PMID 31059760)
- [Acetaminophen co-treated with Lipopolysaccharides] results in decreased expression of ATP5MC3 mRNA (PMID 31059760)
- [Acetaminophen co-treated with Lipopolysaccharides] results in decreased expression of ATP5MF mRNA (PMID 31059760)
- [Acetaminophen co-treated with Lipopolysaccharides] results in decreased expression of ATP5MG mRNA (PMID 31059760)
- [Acetaminophen co-treated with Lipopolysaccharides] results in decreased expression of ATP5PB mRNA (PMID 31059760)
- [NAT10 protein affects the susceptibility to Lipopolysaccharides] which affects the expression of ATP5PD mRNA (PMID 35877022)
- [Acetaminophen co-treated with Lipopolysaccharides] results in decreased expression of ATP5PF mRNA (PMID 31059760)
- [Acetaminophen co-treated with Lipopolysaccharides] results in decreased expression of ATP5S mRNA (PMID 31059760)
- [Acetaminophen co-treated with Lipopolysaccharides] results in decreased expression of ATP6 mRNA (PMID 31059760)
- [S-(1,2-dichlorovinyl)cysteine co-treated with Lipopolysaccharides] results in decreased expression of ATP6V0D2 mRNA (PMID 35811015)
- [NAT10 protein affects the susceptibility to Lipopolysaccharides] which affects the expression of ATP8 mRNA (PMID 35877022)
- [S-(1,2-dichlorovinyl)cysteine affects the susceptibility to Lipopolysaccharides] which results in increased expression of ATP8B1 mRNA (PMID 35811015)
- [S-(1,2-dichlorovinyl)cysteine co-treated with Lipopolysaccharides] results in decreased expression of ATP8B1 mRNA (PMID 35811015)
- [S-(1,2-dichlorovinyl)cysteine co-treated with Lipopolysaccharides] results in decreased expression of ATP8B4 mRNA (PMID 35811015)
- [NAT10 protein affects the susceptibility to Lipopolysaccharides] which affects the expression of AURKA mRNA (PMID 35877022)
- [S-(1,2-dichlorovinyl)cysteine affects the susceptibility to Lipopolysaccharides] which results in increased expression of AURKA mRNA (PMID 35811015)
- [NAT10 protein affects the susceptibility to Lipopolysaccharides] which affects the expression of AXL mRNA (PMID 35877022)
- [S-(1,2-dichlorovinyl)cysteine affects the susceptibility to Lipopolysaccharides] which results in increased expression of AXL mRNA (PMID 35811015)
- [S-(1,2-dichlorovinyl)cysteine affects the susceptibility to Lipopolysaccharides] which results in increased expression of AZIN2 mRNA (PMID 35811015)
- [S-(1,2-dichlorovinyl)cysteine affects the susceptibility to Lipopolysaccharides] which results in increased expression of B3GALNT1 mRNA (PMID 35811015)
- [S-(1,2-dichlorovinyl)cysteine co-treated with Lipopolysaccharides] results in decreased expression of B3GALNT1 mRNA (PMID 35811015)
- [S-(1,2-dichlorovinyl)cysteine co-treated with Lipopolysaccharides] results in increased expression of B3GALNT2P1 mRNA (PMID 35811015)
